Reaction: O2 + 2-Amino-p-cresol <-> H2O2 + 2-Amino-4-hydroxybenzaldehyde (SABIO-RK)

Penicillium simplicissimum: vanillyl-alcohol oxidase (EC 1.1.3.38), VAOA (P56216). Source: Laboratory-evolved vanillyl-alcohol oxidase produces natural vanillin (PMID 15169773).
  - 2-Amino-p-cresol + O2 => H2O2 + 2-Amino-4-hydroxybenzaldehyde; recombinant; pH 7.5, 25 °C; Km(2-Amino-p-cresol) 0.000123 M, concentration(unknown compound) 5e-08 to 1e-06 M, kcat 0.017 s^-1
  - O2 + 2-Amino-p-cresol => 2-Amino-4-hydroxybenzaldehyde + H2O2
  - 2-Amino-p-cresol + O2 => 2-Amino-4-hydroxybenzaldehyde + H2O2
  - 2-Amino-p-cresol + O2 => H2O2 + 2-Amino-4-hydroxybenzaldehyde
  - O2 + 2-Amino-p-cresol => H2O2 + 2-Amino-4-hydroxybenzaldehyde; recombinant; pH 10, 25 °C; concentration(unknown compound) 5e-08 to 1e-06 M, kcat 0.001 s^-1
  - O2 + 2-Amino-p-cresol => H2O2 + 2-Amino-4-hydroxybenzaldehyde